rac1a (ZFIN:ZDB-GENE-030131-5415)
Organism: Danio rerio
Type: Gene Ontology causal activity model

Annotated activities:
- rac1a acts causally upstream of or within neutrophil chemotaxis [genetic interaction: PMID 27837107]
- rac1a acts causally upstream of or within cell migration involved in gastrulation [genetic interaction: PMID 22911626]
- rac1a acts causally upstream of or within myoblast fusion [direct assay: PMID 17529975]